Pathway figure: Direct and indirect reaction pathways of eNO3RR [33]
Paper: Progress and Challenges in the Electrocatalytic Reduction of Nitrate to Ammonia. Shupeng Yin, et al. Molecules. 2025 Oct;30(19). PMC12525818, F3

Caption: (a) Direct and indirect reaction pathways of eNO3RR [33]. Reproduced with permission Copyright 2023 Wiley-VCH GmbH. (b) The direct mechanism for electrochemical nitrate reduction mediated by electron reduction (red arrow) and adsorbed hydrogen reduction (purple arrow) [36]. Reproduced with permission Copyright 2021, ROYAL SOCIETY OF CHEMISTRY. (c) The detailed pathways of eNO3RR, including O-end, O-side, N-end, and N-side pathway to NH3, as well as NO-dimer pathway to N2O and N2 [45]. Reproduced with permission Copyright 2021, Wiley-VCH GmbH. (d) Schematic presentation of three pathways for nitrate reduction of Cu(111), here * denotes the adsorbed state of the substance [47]. Reproduced with permission Copyright 2021, American Chemical Society
